Organism: Gloeobacter violaceus (strain ATCC 29082 / PCC 7421)

Sub-pathway: CoA from (R)-pantothenate
Step 1 of 5: Type III pantothenate kinase, gene coaX (glr2994), UniProt Q7NCI5, EC 2.7.1.33
  (R)-pantothenate + ATP = (R)-4'-phosphopantothenate + ADP + H(+) [RHEA:16373]
  Cofactors: NH4(+), K(+)
  Location: Cytoplasm
  Function: Catalyzes the phosphorylation of pantothenate (Pan), the first step in CoA biosynthesis.
  Evidence for the pathway: by sequence model
Step 4 of 5: Phosphopantetheine adenylyltransferase, gene coaD (glr0847), UniProt Q7NMB9, EC 2.7.7.3
  (R)-4'-phosphopantetheine + ATP + H(+) = 3'-dephospho-CoA + diphosphate [RHEA:19801]
  Cofactors: Mg(2+)
  Location: Cytoplasm
  Function: Reversibly transfers an adenylyl group from ATP to 4'-phosphopantetheine, yielding dephospho-CoA (dPCoA) and pyrophosphate.
  Evidence for the pathway: by sequence model
Step 5 of 5: Dephospho-CoA kinase, gene coaE (glr2134), UniProt Q7NIP9, EC 2.7.1.24
  3'-dephospho-CoA + ATP = ADP + CoA + H(+) [RHEA:18245]
  Location: Cytoplasm
  Evidence for the pathway: by sequence model

Pathway: coenzyme A biosynthesis (cofactor biosynthesis) in Gloeobacter violaceus (strain ATCC 29082 / PCC 7421).
